Biofuels
Rattus norvegicus, Comparative Toxicogenomics Database, MeSH D056804

Biofuels results in increased activity of protein:
- Acox1 (PMID 22585588)

Biofuels results in decreased expression of mRNA:
- Cx3cr1 (PMID 27777102)

Effects on cell and tissue processes:
- Biofuels results in decreased positive regulation of aconitate hydratase activity, in Frontal Lobe (PMID 27777102)
- Biofuels results in decreased positive regulation of aconitate hydratase activity, in Cerebellum (PMID 27777102)
- Biofuels results in increased regulation of cell morphogenesis involved in phenotypic switching, in Substantia Nigra, Microglia (PMID 27777102)
